Curated chemical-gene interactions, Comparative Toxicogenomics Database
Organism: Homo sapiens

The compound results in decreased expression of protein:
- EIF3I, HSD17B10, MIF, PKM, UGP2 (PMID 31370342)
- AKT1, BCL2, BCL2L1, MCL1 (PMID 16923571)
- BRAF, CDC25C, MET, PDGFRB (PMID 22810956)
- AR, EGFR, FLT3 (PMID 17010675)
- CDK1, ERBB2 (PMID 24784839)
- CDK4, CDK8 (PMID 17157164)
- HSP90AA1, TYMS (PMID 18830594)
- RAF1, TP53 (PMID 10564678)
- AHR (PMID 37217010)
- ALK (PMID 21502504)
- CCND1 (PMID 17121904)
- CEBPB (PMID 33609515)
- KIT (PMID 16213582)
- RPS6 (PMID 27255535)
- TYMP (PMID 30796972)

The compound analog results in increased expression of protein:
- AGR2, BRAF, CES1, CTTN, EBF2, EEF2, EML5, ENO1, FARSB, GCFC2, GTF2A2, HSPA1A, LARP7, LCP1, LDHB, MSN, PA2G4, PARP2, PFN1, PRKRIP1, RDX, SRCIN1, TPTE2, UGDH, VIL1, ZNF630, ZYG11B (PMID 31370342)

The compound results in increased expression of protein:
- AGR2, ANXA1, DHRS2, EEF2, FARSB, PA2G4, SRCIN1, UGDH, ZNF630 (PMID 31370342)
- APAF1 (PMID 19913524)
- BCL2L11 (PMID 24784839)
- HSPA4 (PMID 16311509)
- HSPA5 (PMID 16357177)

The compound affects the expression of protein:
- AKT1, CDK1, MAPK1, MAPK3 (PMID 26504004)
- IGF1R, KDR (PMID 22810956)

The compound analog results in decreased expression of protein:
- ATP5F1B, EEF1G, EGFR, HSD17B10, KCNV2, SHMT2 (PMID 31370342)

The compound results in increased expression of mRNA:
- ADAMTS1, MTSS1, PNN, SERPINB5, TIMP3 (PMID 19514085)

The compound results in decreased phosphorylation of protein:
- MAPK1, MAPK3 (PMID 17157164)
- RB1, RPS6 (PMID 17121904)
- NFKBIA (PMID 22810956)

The compound results in increased cleavage of protein:
- CASP3, PARP1 (PMID 22810956)
- CASP8, CASP9 (PMID 17121904)

The compound results in decreased expression of protein modified form:
- ALK (PMID 21502504)
- GSK3B (PMID 20090934)

The compound results in increased activity of protein:
- CASP3 (PMID 19913524)
- HSF1 (PMID 34170685)

The compound binds to protein:
- HSP90AA1, HSP90AB1 (PMID 22895790)

The compound results in decreased expression of protein mutant form:
- RUNX1, RUNX1T1 (PMID 33609515)

The compound results in decreased activity of protein mutant form:
- ALK (PMID 21030459)

The compound affects the localization of protein:
- HSF1 (PMID 20090934)

The compound results in increased degradation of protein:
- MDM2 (PMID 17157164)

The compound results in decreased expression of mRNA:
- TYMP (PMID 30796972)

Interactions in context:
- [the compound co-treated with VER 155008] results in decreased expression of ABHD11 protein (PMID 31370342)
- [the compound co-treated with VER 155008] results in decreased expression of ACTR1A protein (PMID 31370342)
- [the compound co-treated with VER 155008] results in increased expression of AGR2 protein (PMID 31370342)
- benzyloxycarbonylleucyl-leucyl-leucine aldehyde inhibits the reaction [the compound results in decreased expression of AHR protein] (PMID 37217010)
- [the compound co-treated with VER 155008] results in decreased expression of AK9 protein (PMID 31370342)
- Arsenic Trioxide promotes the reaction [the compound results in decreased expression of AKT1 protein] (PMID 18566239)
- the compound affects the reaction [Cannabidiol affects the expression of AKT1 protein] (PMID 26504004)
- the compound promotes the reaction [Arsenic Trioxide results in decreased expression of AKT1 protein] (PMID 18566239)
- the compound results in decreased expression of and results in decreased phosphorylation of AKT1 protein (PMID 22810956)
- ALB protein binds to the compound (PMID 18393300)
- ALB protein inhibits the reaction [Copper results in increased oxidation of the compound analog] (PMID 18393300)
- [the compound co-treated with VER 155008] results in increased expression of ALDH1A1 protein (PMID 31370342)
- Scorpion Venoms results in increased susceptibility to [the compound results in increased expression of APAF1 protein] (PMID 19913524)
- [the compound co-treated with VER 155008] results in increased expression of ATP5F1A protein (PMID 31370342)
- the compound inhibits the reaction [2-chloroethyl ethyl sulfide results in increased cleavage of CASP1 protein] (PMID 37914412)
- the compound inhibits the reaction [oxophenylarsine results in increased cleavage of CASP1 protein] (PMID 37914412)
- Scorpion Venoms results in increased susceptibility to [the compound results in increased activity of CASP3 protein] (PMID 19913524)
- [the compound co-treated with TNFSF10 protein] results in increased activity of CASP3 protein (PMID 15993848)
- the compound inhibits the reaction [2-chloroethyl ethyl sulfide results in increased cleavage of CASP3 protein] (PMID 37914412)
- the compound inhibits the reaction [oxophenylarsine results in increased cleavage of CASP3 protein] (PMID 37914412)
- the compound results in increased cleavage of and results in increased activity of CASP3 protein (PMID 17157164)
- [the compound co-treated with Sirolimus] results in increased cleavage of CASP8 protein (PMID 17121904)
- [the compound co-treated with Sirolimus] results in increased cleavage of CASP9 protein (PMID 17121904)
- [Sirolimus co-treated with the compound] results in decreased expression of CCND1 protein (PMID 17121904)
- [the compound co-treated with VER 155008] results in decreased expression of CCT8 protein (PMID 31370342)
- [the compound co-treated with NQO1 protein] results in decreased expression of CDC25C protein (PMID 21156818)
- the compound affects the reaction [Cannabidiol affects the expression of CDK1 protein] (PMID 26504004)
- [the compound co-treated with NQO1 protein] results in decreased expression of CDK1 protein (PMID 21156818)
- [the compound co-treated with VER 155008] results in decreased expression of CHP2 protein (PMID 31370342)
- the compound promotes the reaction [COMMD1 protein results in increased degradation of HIF1A protein] (PMID 19802386)
- [the compound co-treated with VER 155008] results in increased expression of CSDE1 protein (PMID 31370342)
- [the compound co-treated with VER 155008] results in increased expression of CTTN protein (PMID 31370342)
- CYP3A5 protein affects the metabolism of the compound (PMID 15718306)
- [the compound co-treated with VER 155008] results in increased expression of DARS1 protein (PMID 31370342)
- [the compound co-treated with VER 155008] results in decreased expression of ECHDC3 protein (PMID 31370342)
- [the compound co-treated with VER 155008] results in decreased expression of EEF1G protein (PMID 31370342)
- [the compound co-treated with VER 155008] results in increased expression of EEF2 protein (PMID 31370342)
- the compound results in increased degradation of and results in decreased expression of EGFR protein (PMID 16061882)
- [the compound co-treated with VER 155008] results in decreased expression of EIF3I protein (PMID 31370342)
- [the compound co-treated with VER 155008] results in increased expression of EIF4B protein (PMID 31370342)
- [the compound co-treated with VER 155008] results in decreased expression of EIF4H protein (PMID 31370342)
- [the compound co-treated with VER 155008] results in increased expression of EML5 protein (PMID 31370342)
- the compound results in increased degradation of and results in decreased expression of ERBB2 protein (PMID 16061882)
- [the compound co-treated with VER 155008] results in increased expression of ERI1 protein (PMID 31370342)
- [the compound co-treated with VER 155008] results in decreased expression of ERP29 protein (PMID 31370342)
- [the compound co-treated with VER 155008] results in increased expression of FARSB protein (PMID 31370342)
- [the compound co-treated with VER 155008] results in increased expression of FGF1 protein (PMID 31370342)
- the compound results in increased degradation of and results in decreased expression of FGFR3 protein (PMID 16061882)
- [the compound co-treated with VER 155008] results in increased expression of FUBP1 protein (PMID 31370342)
- [the compound co-treated with VER 155008] results in decreased expression of GLS protein (PMID 31370342)
- [the compound co-treated with VER 155008] results in decreased expression of GTF2IRD1 protein (PMID 31370342)
- [the compound co-treated with VER 155008] results in decreased expression of HINT1 protein (PMID 31370342)
- [the compound co-treated with VER 155008] results in decreased expression of HSD17B10 protein (PMID 31370342)
- [the compound affects the localization of HSF1 protein] which results in increased expression of HSPA1A protein (PMID 20090934)
- N-(5-methylisoxazol-3-yl)-2-(4-(thiophen-2-yl)-6-(trifluoromethyl)pyrimidin-2-ylthio)acetamide inhibits the reaction [the compound binds to HSP90AA1 protein] (PMID 22895790)
- [the compound co-treated with VER 155008] results in decreased expression of HSP90AA1 protein (PMID 31370342)
- the compound inhibits the reaction [2-chloroethyl ethyl sulfide results in increased expression of HSP90AA1 protein] (PMID 37914412)
- the compound inhibits the reaction [oxophenylarsine results in increased expression of HSP90AA1 protein] (PMID 37914412)
- [the compound co-treated with VER 155008] results in increased expression of HSPA1B protein (PMID 31370342)
- [the compound results in increased expression of HSPA4 protein] which results in decreased susceptibility to Doxorubicin (PMID 16311509)
- [the compound co-treated with VER 155008] results in increased expression of HSPA6 protein (PMID 31370342)
- [the compound co-treated with VER 155008] results in decreased expression of HSPD1 protein (PMID 31370342)
- [the compound co-treated with VER 155008] results in decreased expression of ILF3 protein (PMID 31370342)
- [the compound co-treated with VER 155008] results in decreased expression of KCNV2 protein (PMID 31370342)
- [the compound co-treated with VER 155008] results in decreased expression of KDM3A protein (PMID 31370342)
- the compound results in increased degradation of and results in decreased expression of KIT protein (PMID 16061882)
- [the compound co-treated with VER 155008] results in increased expression of LCP1 protein (PMID 31370342)
- [the compound co-treated with VER 155008] results in increased expression of LDHA protein (PMID 31370342)
- [the compound co-treated with VER 155008] results in decreased expression of LMNA protein (PMID 31370342)
- [the compound co-treated with VER 155008] results in increased expression of LRPPRC protein (PMID 31370342)
- [salinomycin co-treated with the compound] inhibits the reaction [MAP2K6 protein results in increased expression of TYMP mRNA] (PMID 30796972)
- [salinomycin co-treated with the compound] inhibits the reaction [MAP2K6 protein results in increased expression of TYMP protein] (PMID 30796972)
- the compound affects the reaction [Cannabidiol affects the expression of MAPK1 protein] (PMID 26504004)
- the compound affects the reaction [Cannabidiol affects the expression of MAPK3 protein] (PMID 26504004)
- [the compound co-treated with VER 155008] results in decreased expression of MIF protein (PMID 31370342)
- [the compound co-treated with VER 155008] results in decreased expression of MLLT10 protein (PMID 31370342)
- the compound affects the reaction [Nickel results in increased activity of MMP2 protein] (PMID 21401309)
- the compound inhibits the reaction [Nickel results in increased expression of MMP2 mRNA] (PMID 21401309)
- the compound affects the reaction [Nickel results in increased activity of MMP9 protein] (PMID 21401309)
- the compound inhibits the reaction [Nickel results in increased expression of MMP9 mRNA] (PMID 21401309)
- [the compound co-treated with VER 155008] results in decreased expression of MTAP protein (PMID 31370342)
- [the compound co-treated with VER 155008] results in decreased expression of NAMPT protein (PMID 31370342)
- [the compound co-treated with VER 155008] results in decreased expression of NANS protein (PMID 31370342)
- [the compound co-treated with VER 155008] results in decreased expression of NCL protein (PMID 31370342)
- the compound inhibits the reaction [2-chloroethyl ethyl sulfide results in increased expression of NLRP3 protein] (PMID 37914412)
- the compound inhibits the reaction [oxophenylarsine results in increased expression of NLRP3 protein] (PMID 37914412)
- [5-methoxy-1,2-dimethyl-3-((4-nitrophenoxy)methyl)indole-4,7-dione results in decreased activity of NQO1 protein] which results in decreased abundance of the compound (PMID 21156818)
- [5-methoxy-1,2-dimethyl-3-((4-nitrophenoxy)methyl)indole-4,7-dione results in decreased activity of NQO1 protein] which results in decreased abundance of the compound metabolite (PMID 21156818)
- [5-methoxy-1,2-dimethyl-3-((4-nitrophenoxy)methyl)indole-4,7-dione results in decreased activity of NQO1 protein] which results in decreased susceptibility to the compound (PMID 21156818)
- NQO1 protein results in increased abundance of the compound (PMID 21156818)
- NQO1 protein results in increased abundance of the compound metabolite (PMID 21156818)
- NQO1 protein results in increased reduction of the compound (PMID 21156818, 24552538)
- [NQO1 protein results in increased reduction of the compound] which results in increased chemical synthesis of the compound metabolite (PMID 21156818)
- NQO1 protein results in increased susceptibility to the compound (PMID 10564678, 21156818)
- [the compound co-treated with VER 155008] results in decreased expression of OAT protein (PMID 31370342)
- [the compound co-treated with VER 155008] results in increased expression of PA2G4 protein (PMID 31370342)
- [the compound co-treated with VER 155008] results in increased expression of PDIA4 protein (PMID 31370342)
- [the compound co-treated with VER 155008] results in increased expression of PIP4K2C protein (PMID 31370342)
- [the compound co-treated with VER 155008] results in decreased expression of PRPS2 protein (PMID 31370342)
- [the compound co-treated with VER 155008] results in decreased expression of PSMA6 protein (PMID 31370342)
- [the compound co-treated with VER 155008] results in increased expression of PSMA7 protein (PMID 31370342)
- [the compound co-treated with VER 155008] results in increased expression of RAB17 protein (PMID 31370342)
- [the compound co-treated with Sirolimus] results in decreased phosphorylation of RB1 protein (PMID 17121904)
- [the compound co-treated with VER 155008] results in increased expression of RDX protein (PMID 31370342)
- [the compound co-treated with VER 155008] results in increased expression of RPLP0 protein (PMID 31370342)
- [the compound co-treated with VER 155008] results in decreased expression of SELENBP1 protein (PMID 31370342)
- SOD2 protein results in increased abundance of the compound metabolite (PMID 21156818)
- SOD2 protein results in increased susceptibility to the compound (PMID 21156818)
- [the compound co-treated with VER 155008] results in increased expression of SRCIN1 protein (PMID 31370342)
- [the compound co-treated with VER 155008] results in increased expression of TAGLN2 protein (PMID 31370342)
- [the compound co-treated with TNFSF10 protein] results in decreased expression of XIAP protein (PMID 15993848)
- acetylleucyl-leucyl-norleucinal inhibits the reaction [the compound inhibits the reaction [salinomycin results in increased expression of TYMP protein]] (PMID 30796972)
- benzyloxycarbonylleucyl-leucyl-leucine aldehyde inhibits the reaction [the compound inhibits the reaction [salinomycin results in increased expression of TYMP protein]] (PMID 30796972)
- SB 203580 promotes the reaction [[the compound co-treated with salinomycin] results in decreased expression of TYMP mRNA] (PMID 30796972)
- [the compound co-treated with salinomycin] results in decreased expression of TYMP mRNA (PMID 30796972)
- the compound inhibits the reaction [Dactinomycin promotes the reaction [salinomycin results in increased expression of TYMP mRNA]] (PMID 30796972)
- the compound inhibits the reaction [salinomycin inhibits the reaction [Cycloheximide results in decreased expression of TYMP protein]] (PMID 30796972)
- the compound inhibits the reaction [salinomycin results in increased expression of TYMP mRNA] (PMID 30796972)
- the compound inhibits the reaction [salinomycin results in increased expression of TYMP protein] (PMID 30796972)
- [the compound co-treated with VER 155008] results in decreased expression of YARS1 protein (PMID 31370342)
- [the compound co-treated with VER 155008] results in increased expression of ZNF525 protein (PMID 31370342)
- [the compound co-treated with VER 155008] results in increased expression of ZNF630 protein (PMID 31370342)
- [the compound co-treated with VER 155008] results in increased expression of ZYG11B protein (PMID 31370342)

Effects on cell and tissue processes:
- the compound inhibits the reaction [Sirolimus results in increased activation of protein kinase B activity], in MCF-7 Cells (PMID 23255002)
- Bortezomib promotes the reaction [the compound results in increased apoptotic process], in Plasma Cells, Cell Line, Tumor (PMID 16923571)
- [the compound co-treated with Sirolimus] results in increased apoptotic process, in Myeloid Cells, Tumor Cells, Cultured (PMID 17121904)
- the compound inhibits the reaction [oxophenylarsine results in increased apoptotic process], in Skin, Keratinocytes, Cell Line, Transformed (PMID 37914412)
- the compound results in increased apoptotic process, in Myeloid Cells, Cell Line, Tumor (PMID 17121904)
- the compound results in increased apoptotic process, in Plasma Cells, Cell Line, Tumor (PMID 16923571)
- the compound results in increased apoptotic process, in Plasma Cells, Tumor Cells, Cultured (PMID 16923571)
- the compound inhibits the reaction [oxophenylarsine results in decreased cell-cell adhesion], in HaCaT Cells (PMID 37914412)
- the compound inhibits the reaction [oxophenylarsine results in decreased cell-cell adhesion], in Skin, Keratinocytes, Cell Line, Transformed (PMID 37914412)
- the compound results in decreased cell cycle, in Myeloid Cells, Cell Line, Tumor (PMID 17121904)
- the compound promotes the reaction [salinomycin results in increased cell death], in A549 Cells (PMID 30796972)
- the compound promotes the reaction [salinomycin results in increased cell death], in Lung, Cell Line, Tumor (PMID 30796972)
- [the compound co-treated with Sirolimus] results in decreased cell differentiation, in Osteoclasts (PMID 17121904)
- the compound results in decreased cell differentiation, in Osteoclasts (PMID 17121904)
- MAP2K6 protein inhibits the reaction [[salinomycin co-treated with the compound] results in decreased cell growth], in A549 Cells (PMID 30796972)
- MAP2K6 protein inhibits the reaction [[salinomycin co-treated with the compound] results in decreased cell growth], in Lung, Cell Line, Tumor (PMID 30796972)
- [salinomycin co-treated with the compound] results in decreased cell growth, in A549 Cells (PMID 30796972)
- [salinomycin co-treated with the compound] results in decreased cell growth, in Lung, Cell Line, Tumor (PMID 30796972)
- salinomycin promotes the reaction [the compound results in decreased cell growth], in A549 Cells (PMID 30796972)
- salinomycin promotes the reaction [the compound results in decreased cell growth], in Lung, Cell Line, Tumor (PMID 30796972)
- SB 203580 promotes the reaction [[salinomycin co-treated with the compound] results in decreased cell growth], in A549 Cells (PMID 30796972)
- SB 203580 promotes the reaction [[salinomycin co-treated with the compound] results in decreased cell growth], in Lung, Cell Line, Tumor (PMID 30796972)
- the compound promotes the reaction [salinomycin results in decreased cell growth], in A549 Cells (PMID 30796972)
- the compound promotes the reaction [salinomycin results in decreased cell growth], in Lung, Cell Line, Tumor (PMID 30796972)
- the compound results in decreased cell growth, in A549 Cells (PMID 30796972)
- the compound results in decreased cell growth, in Lung, Cell Line, Tumor (PMID 30796972)
- [the compound co-treated with Sirolimus] inhibits the reaction [IGF1 protein results in increased cell population proliferation], in Myeloid Cells, Tumor Cells, Cultured (PMID 17121904)
- [the compound co-treated with Sirolimus] inhibits the reaction [IL6 protein results in increased cell population proliferation], in Myeloid Cells, Tumor Cells, Cultured (PMID 17121904)
- [the compound co-treated with Sirolimus] results in decreased cell population proliferation, in Myeloid Cells, Tumor Cells, Cultured (PMID 17121904)
- the compound results in decreased cell population proliferation, in Myeloid Cells, Cell Line, Tumor (PMID 17121904)
- the compound results in decreased cell population proliferation, in Hep G2 Cells (PMID 24189122)
- the compound results in decreased cellular metabolic process, in Urinary Bladder, Cell Line, Tumor (PMID 24784839)
- the compound results in decreased cellular metabolic process, in Bile Ducts, Cell Line, Tumor (PMID 22810956)
- [VER 155008 co-treated with the compound] promotes the reaction [Cannabidiol results in decreased cellular metabolic process], in Brain, Cell Line, Tumor (PMID 26504004)
- the compound results in increased negative regulation of cell population proliferation, in Mammary Glands, Human, Cell Line, Tumor (PMID 27255535)
- the compound inhibits the reaction [oxophenylarsine results in decreased plasma membrane organization], in HaCaT Cells (PMID 37914412)
- the compound inhibits the reaction [oxophenylarsine results in decreased plasma membrane organization], in Skin, Keratinocytes, Cell Line, Transformed (PMID 37914412)
- the compound promotes the reaction [Sirolimus results in decreased positive regulation of cell population proliferation], in MCF-7 Cells (PMID 23255002)
- the compound results in decreased positive regulation of cell population proliferation, in Ovary, Cell Line, Tumor (PMID 22895790)
- the compound results in decreased positive regulation of cell population proliferation, in Lung, Cell Line, Tumor (PMID 22895790)
- the compound results in decreased positive regulation of cell population proliferation, in Neuroglia, Cell Line, Tumor (PMID 22895790)
- the compound results in decreased positive regulation of cell population proliferation, in HEK293 Cells (PMID 22895790)
- the compound results in decreased positive regulation of cell population proliferation, in MCF-7 Cells (PMID 23255002)
- the compound results in decreased positive regulation of protein refolding, in Embryo, Mammalian, Lung, Fibroblasts, Cell Line (PMID 28673683)
- the compound results in decreased positive regulation of protein refolding, in Keratinocytes, Cell Line (PMID 28673683)

Compound: tanespimycin (MeSH C112765)
